VG9/VD2 T‐cell response to microbial antigens and self‐phosphoantigens—the little things that give it away
Antigen recognition by human γδ T cells: one step closer to knowing. Matthias Eberl. Immunol Cell Biol. 2020 May-Jun;98(5):351-354. PMC7370863, F1

Vγ9/Vδ2 T‐cell response to microbial antigens and self‐phosphoantigens—the little things that give it away. BTN2A1 binds directly to the Vγ9 chain of the γδ TCR, possibly as homodimer, while also interacting closely with BTN3A1, which may additionally form homodimers and/or associate with BTN3A2 or BTN3A3. Whether these contacts occur simultaneously, or involve sequential interactions at another time, another place remains to be resolved as indicated by the question marks in the figure. In particular, the role of BTN2A2 is unclear at present. Phosphoantigens may reach the B30.2 domain of BTN3A1 via various pathways: intracellularly upon changes in the metabolic flux through the mevalonate pathway, for example, after zoledronate treatment, or upon release from pathogens in the cytosol or in phagocytic vesicles. Exogenous HMB‐PP and IPP may be shuttled directly into the cytosol, or be taken up by pinocytosis or endocytosis. Phosphoantigen binding to BTN3A1 may take place in the cell surface membrane or, far away so close, in a putative loading compartment inside the cell, and may be aided by other BTN3 isoforms and cofactors. Of note, baseline responses to BTN2A1 in the absence of phosphoantigens are still detectable, and the precise ligand specificity of the CDR3 regions of the Vγ9/Vδ2 TCR remains unknown. BTN2A1, butyrophilin 2A1; HMB‐PP, (E)‐4‐hydroxy‐3‐methyl‐but‐2‐enyl pyrophosphate; Ig, immunoglobulin; IPP, isopentenyl pyrophosphate; TCR, T‐cell receptor.

Possible Homo sapiens genes, matched automatically to the figure's text: KLHL27, BTN2A1, BTN2A2, BTN3A1, BTN3A2
